Organism: Homo sapiens
Source: CancerGeneCensus, translocation partner

Members (6):
- CREB1, FLI1, NFATC2, PATZ1, POU5F1, WT1

Category: EWSR1